MetaCyc pathway: nicotinate degradation III

10 reactions in ModelSEED biochemistry, ordered through shared intermediates.

1. rxn00987 | 2,3-Dimethylmalate pyruvate-lyase | 2,3-Dimethylmalate <=> Pyruvate + Propionate | EC 4.1.3.32; dG'0 0.4 +/- 0.0 kcal/mol (openTECR)
2. rxn01261 | nicotinate:NADP+ 6-oxidoreductase (hydroxylating) | H2O + NADP + Niacin <=> NADPH + H+ + 6-Hydroxynicotinate | EC 1.17.1.5
3. rxn02202 | (2R,3S)-2,3-dimethylmalate hydro-lyase (dimethylmaleate-forming) | 2,3-Dimethylmalate <=> H2O + Dimethylmaleic acid | EC 4.2.1.85; dG'0 1.0 +/- 0.6 kcal/mol (openTECR)
4. rxn02204 | Methylitaconate delta2-delta3-isomerase | Methylitaconate <=> Dimethylmaleic acid | EC 5.3.3.6; dG'0 -0.7 +/- 0.0 kcal/mol (openTECR)
5. rxn07774 | 6-oxo-1,4,5,6-tetrahydronicotinate amidohydrolase | NH3 + 2-Formylglutarate => 2 H2O + 1,4,5,6-Tetrahydro-6-oxonicotinate | EC 3.5.2.18
6. rxn18992 | 6-oxotetrahydronicotinate dehydrogenase | 1,4,5,6-Tetrahydro-6-oxonicotinate + Oxidized-ferredoxins <=> 2 H+ + 6-Hydroxynicotinate + Reduced-ferredoxins | EC 1.3.7.1
7. rxn07775 | (S)-2-hydroxymethylglutarate:NAD+ oxidoreductase | NADH + H+ + 2-Formylglutarate <=> NAD + (S)-2-(Hydroxymethyl)glutarate | EC 1.1.1.291; dG'0 -6.9 +/- 0.3 kcal/mol (eQuilibrator)
8. rxn07776 | R07986 | (S)-2-(Hydroxymethyl)glutarate <=> H2O + 2-Methyleneglutarate
9. rxn02756 | 2-methyleneglutarate carboxy-methylenemethylmutase | 2-Methyleneglutarate <=> Methylitaconate | EC 5.4.99.4; dG'0 0.9 +/- 0.0 kcal/mol (openTECR)
10. rxn48060 | unnamed reaction | 1,4,5,6-Tetrahydro-6-oxonicotinate + 2 Oxidized-ferredoxins <=> 2 H+ + 6-Hydroxynicotinate + 2 Reduced-ferredoxins | EC 1.3.7.1

Classes: Nicotinate Degradation; Aromatic Compound Degradation; Degradation/Utilization/Assimilation

Contained in: superpathway of nicotinate degradation